Drug: Cortisone (INN)
KEGG drug D07749

[Properties]
- Formula: C21H28O5
- Exact mass: 360.1937
- Mol weight: 360.44

[Efficacy]
- Anti-inflammatory, Glucocorticoid receptor agonist

[Targets]
- NR3C1 (GR)

[Pathways of the targets]
- Neuroactive ligand-receptor interaction (hsa04080)

[Class]
- Anti-inflammatory
- DG01955  Corticosteroid
- DG02068  Glucocorticoid

[Classification]
- Anatomical Therapeutic Chemical (ATC) classification > H SYSTEMIC HORMONAL PREPARATIONS, EXCL. SEX HORMONES AND INSULINS > H02 CORTICOSTEROIDS FOR SYSTEMIC USE > H02A CORTICOSTEROIDS FOR SYSTEMIC USE, PLAIN > H02AB Glucocorticoids > H02AB10 Cortisone
- Anatomical Therapeutic Chemical (ATC) classification > S SENSORY ORGANS > S01 OPHTHALMOLOGICALS > S01B ANTIINFLAMMATORY AGENTS > S01BA Corticosteroids, plain > S01BA03 Cortisone
- Drug groups > Anti-inflammatory > DG01955  Corticosteroid > DG02068  Glucocorticoid > DG00509  Cortisone
- Target-based classification of drugs > Nuclear receptors > Estrogen like receptors > 3-Ketosteroid receptor > NR3C1 (GR)

[Comment]
- Same as: C00762
- ATC code: H02AB10 S01BA03
- Chemical structure group: DG00509
- Product (DG00509): D00973<JP/US>

[Cross-references]
- CAS: 53-06-5
- PubChem: 51092041
- PDB-CCD: UQC[PDBj]
- LigandBox: D07749
- NIKKAJI: J4.139D
